Reaction: 5-(carboxymethyl)uridine(34) in tRNA + 5'-deoxyadenosine + CoA + L-methionine = uridine(34) in tRNA + acetyl-CoA + S-adenosyl-L-methionine + H2O
Not balanced or not checked.
Compounds:
- 5-(carboxymethyl)uridine(34) in tRNA (MNXM1090107; rheaG:10407)
- 5'-deoxyadenosine (MNXM1103313; chebi:17319), C10H13N5O3, charge 0, SMILES C[C@H]1O[C@@H](N2C=NC3=C2N=CN=C3N)[C@H](O)[C@@H]1O
- CoA (MNXM727276; chebi:57287), C21H32N7O16P3S, charge -4, SMILES CC(C)(COP(=O)([O-])OP(=O)([O-])OC[C@H]1O[C@@H](N2C=NC3=C2N=CN=C3N)[C@H](O)[C@@H]1OP(=O)([O-])[O-])[C@@H](O)C(=O)NCCC(=O)NCCS
- L-methionine (MNXM738804; chebi:57844), C5H11NO2S, charge 0, SMILES CSCC[C@H]([NH3+])C(=O)[O-]
- uridine(34) in tRNA (MNXM1090357; rheaG:11727)
- acetyl-CoA (MNXM1104266; chebi:57288), C23H34N7O17P3S, charge -4, SMILES CC(=O)SCCNC(=O)CCNC(=O)[C@H](O)C(C)(C)COP(=O)([O-])OP(=O)([O-])OC[C@H]1O[C@@H](N2C=NC3=C2N=CN=C3N)[C@H](O)[C@@H]1OP(=O)([O-])[O-]
- S-adenosyl-L-methionine (MNXM1363767; chebi:59789), C15H23N6O5S, charge 1, SMILES C[S+](CC[C@H]([NH3+])C(=O)[O-])C[C@H]1O[C@@H](N2C=NC3=C2N=CN=C3N)[C@H](O)[C@@H]1O
- H2O (WATER; mnx:WATER), H2O, charge 0, SMILES [H]O[H]

The same reaction in each source database:
- Rhea: uridine(34) in tRNA + acetyl-CoA + S-adenosyl-L-methionine + H2O = 5-(carboxymethyl)uridine(34) in tRNA + 5'-deoxyadenosine + L-methionine + CoA + 2 H(+)

Names: tRNA carboxymethyluridine synthase
EC numbers: 2.3.1.311 (tRNA carboxymethyluridine synthase)
Source identifiers: Rhea 61020
MetaNetX MNXR171594
